Organism: Mus musculus
Source: CORUM
Cell line: COS cells
Purification: pull down
Reference: PMID 14600269

Subunits (2):
- Dtnb (dystrobrevin, beta): Dystrobrevin beta
- Kif5b (kinesin family member 5B): Kinesin-1 heavy chain

Complex: Kif5b-Dtnb complex
The authors suggest that the interaction between dystrobrevins and Kif5a/b might be important for the transport of components of the DPC to the neuronal membrane.
Functions: intracellular protein transport; protein targeting; protein transport; movement of cell or subcellular component
